# References for The Viral E3 CR1 (E3-CR1) Family (TC 9.B.410)

Engel, P., N. Pérez-Carmona, M.M. Albà, K. Robertson, P. Ghazal, and A. Angulo. (2011). Human cytomegalovirus UL7, a homologue of the SLAM-family receptor CD229, impairs cytokine production. Immunol Cell Biol 89: 753-766.
Lakshmi Narayan, P.K. and A.E. Kajon. (2020). Human mastadenovirus-B (HAdV-B)-specific E3-CR1β and E3-CR1γ glycoproteins interact with each other and localize at the plasma membrane of non-polarized airway epithelial cells. Virology 546: 67-78.